VPS27 (SGD:S000005289)
GO-CAM causal activity model. Organism: Saccharomyces cerevisiae S288C.

Annotated activities:
- VPS27 acts in microautophagy [PMID 31740006]
- VPS27 acts in microlipophagy (happens during single-celled organism vegetative growth phase) [PMID 32726584]
- VPS27 acts in protein targeting to vacuole [PMID 12055639]
- VPS27 acts in late endosome to vacuole transport [PMID 12055639]
- VPS27 acts in ATP export [PMID 26585826]
- VPS27 acts in protein retention in Golgi apparatus [PMID 8649377]
- VPS27 acts in microlipophagy (part of cellular response to nitrogen starvation) [PMID 32726584]
- VPS27 has phosphatidylinositol-3-phosphate binding [PMID 9702203]
- VPS27 has ubiquitin binding [PMID 20150893]
- VPS27 has zinc ion binding [PMID 30358795]
Other statements:
- VPS27 (located in endosome) [PMID 12055639]
- VPS27 (located in vacuolar membrane) [PMID 31740006]
- VPS27 (part of ESCRT-0 complex) [PMID 12055639]